superpathway of TCA cycle and glyoxylate cycle
Organism: Saccharomyces cerevisiae S288C
Type: Gene Ontology causal activity model

Activities:
1. pyruvate carboxylase activity, enabled by PYC2 [automatically integrated combinatorial: GO_REF:0000123]; PYC1 [automatically integrated combinatorial: GO_REF:0000123]
   pyruvate + hydrogencarbonate + ATP(4-) => hydron + oxaloacetate(2-) + hydrogenphosphate + ADP(3-) [GO_REF:0000123]
   occurs in: cytosol [GO_REF:0000123]
   part of: primary metabolic process [GO_REF:0000123]
   provides input for step 2 (CIT2, CIT1, CIT3 citrate synthase activity) [automatically integrated combinatorial: GO_REF:0000123]
2. citrate synthase activity, enabled by CIT2 [automatically integrated combinatorial: GO_REF:0000123]; CIT1 [automatically integrated combinatorial: GO_REF:0000123]; CIT3 [automatically integrated combinatorial: GO_REF:0000123]
   water + oxaloacetate(2-) + acetyl-CoA(4-) => hydron + citrate(3-) + coenzyme A(4-) [GO_REF:0000123]
   occurs in: cytosol [GO_REF:0000123]
   part of: primary metabolic process [GO_REF:0000123]
   provides input for step 3 (ACO2, ACO1 aconitate hydratase activity) [automatically integrated combinatorial: GO_REF:0000123]
3. aconitate hydratase activity, enabled by ACO2 [automatically integrated combinatorial: GO_REF:0000123]; ACO1 [automatically integrated combinatorial: GO_REF:0000123]
   citrate(3-) => water + cis-aconitate(3-) [GO_REF:0000123]
   occurs in: cytosol [GO_REF:0000123]
   part of: primary metabolic process [GO_REF:0000123]
   provides input for step 4 (ACO1 aconitate hydratase activity) [automatically integrated combinatorial: GO_REF:0000123]
4. aconitate hydratase activity, enabled by ACO1 [automatically integrated combinatorial: GO_REF:0000123]
   water + cis-aconitate(3-) => D-threo-isocitrate(3-) [GO_REF:0000123]
   occurs in: cytosol [GO_REF:0000123]
   part of: primary metabolic process [GO_REF:0000123]
   provides input for step 8 (ICL1 isocitrate lyase activity) [automatically integrated combinatorial: GO_REF:0000123]; step 5 (CPX-558 isocitrate dehydrogenase (NAD+) activity) [automatically integrated combinatorial: GO_REF:0000123]
5. isocitrate dehydrogenase (NAD+) activity, enabled by CPX-558 [automatically integrated combinatorial: GO_REF:0000123]
   D-threo-isocitrate(3-) + NAD(1-) => carbon dioxide + 2-oxoglutarate(2-) + NADH(2-) [GO_REF:0000123]
   occurs in: cytosol [GO_REF:0000123]
   part of: primary metabolic process [GO_REF:0000123]
   provides input for step 6 (CPX-1293 oxoglutarate dehydrogenase (succinyl-transferring) activity) [automatically integrated combinatorial: GO_REF:0000123]
6. oxoglutarate dehydrogenase (succinyl-transferring) activity, enabled by CPX-1293 [automatically integrated combinatorial: GO_REF:0000123]
   2-oxoglutarate(2-) + coenzyme A(4-) + NAD(1-) => carbon dioxide + succinyl-CoA(5-) + NADH(2-) [GO_REF:0000123]
   occurs in: cytosol [GO_REF:0000123]
   part of: primary metabolic process [GO_REF:0000123]
   provides input for step 7 (CPX-1379 succinate-CoA ligase (ADP-forming) activity) [automatically integrated combinatorial: GO_REF:0000123]
7. succinate-CoA ligase (ADP-forming) activity, enabled by CPX-1379 [automatically integrated combinatorial: GO_REF:0000123]
   hydrogenphosphate + ADP(3-) + succinyl-CoA(5-) => succinate(2-) + ATP(4-) + coenzyme A(4-) [GO_REF:0000123]
   occurs in: cytosol [GO_REF:0000123]
   part of: primary metabolic process [GO_REF:0000123]
   provides input for step 9 (CPX-565 succinate dehydrogenase (quinone) activity) [automatically integrated combinatorial: GO_REF:0000123]
8. isocitrate lyase activity, enabled by ICL1 [automatically integrated combinatorial: GO_REF:0000123]
   D-threo-isocitrate(3-) => succinate(2-) + glyoxylate [GO_REF:0000123]
   occurs in: cytosol [GO_REF:0000123]
   part of: primary metabolic process [GO_REF:0000123]
   provides input for step 11 (DAL7, MLS1 malate synthase activity) [automatically integrated combinatorial: GO_REF:0000123]
9. succinate dehydrogenase (quinone) activity, enabled by CPX-565 [automatically integrated combinatorial: GO_REF:0000123]
   ubiquinones + succinate(2-) => ubiquinol + fumarate(2-) [GO_REF:0000123]
   occurs in: plasma membrane [GO_REF:0000123]
   part of: primary metabolic process [GO_REF:0000123]
   provides input for step 10 (FUM1 fumarate hydratase activity) [automatically integrated combinatorial: GO_REF:0000123]
10. fumarate hydratase activity, enabled by FUM1 [automatically integrated combinatorial: GO_REF:0000123]
   water + fumarate(2-) => (S)-malate(2-) [GO_REF:0000123]
   occurs in: cytosol [GO_REF:0000123]
   part of: primary metabolic process [GO_REF:0000123]
   provides input for step 12 (MDH3, MDH1, MDH2, MAE1 L-malate dehydrogenase (NAD+) activity) [automatically integrated combinatorial: GO_REF:0000123]
11. malate synthase activity, enabled by DAL7 [automatically integrated combinatorial: GO_REF:0000123]; MLS1 [automatically integrated combinatorial: GO_REF:0000123]
   water + glyoxylate + acetyl-CoA(4-) => hydron + (S)-malate(2-) + coenzyme A(4-) [GO_REF:0000123]
   occurs in: cytosol [GO_REF:0000123]
   part of: primary metabolic process [GO_REF:0000123]
   provides input for step 12 (MDH3, MDH1, MDH2, MAE1 L-malate dehydrogenase (NAD+) activity) [automatically integrated combinatorial: GO_REF:0000123]
12. L-malate dehydrogenase (NAD+) activity, enabled by MDH3 [automatically integrated combinatorial: GO_REF:0000123]; MDH1 [automatically integrated combinatorial: GO_REF:0000123]; MDH2 [automatically integrated combinatorial: GO_REF:0000123]; MAE1 [automatically integrated combinatorial: GO_REF:0000123]
   (S)-malate(2-) + NAD(1-) => hydron + oxaloacetate(2-) + NADH(2-) [GO_REF:0000123]
   occurs in: cytosol [GO_REF:0000123]
   part of: primary metabolic process [GO_REF:0000123]
   provides input for step 2 (CIT2, CIT1, CIT3 citrate synthase activity) [automatically integrated combinatorial: GO_REF:0000123]

Gene products: ACO1, ACO2, CIT1, CIT2, CIT3, CPX-1293, CPX-1379, CPX-558, CPX-565, DAL7, FUM1, ICL1, MAE1, MDH1, MDH2, MDH3, MLS1, PYC1, PYC2